EC 3.5.99.7: 1-aminocyclopropane-1-carboxylate deaminase (BRENDA) (part 6 of 6)
Reaction: 1-aminocyclopropane-1-carboxylate + H2O = 2-oxobutanoate + NH3

Protein in Pseudomonas stutzeri A1501: PST_1815 (A4VKI8) [Han 2015]

Protein in Beauveria bassiana ARSEF 2860: BBA_04627 (J4UNM5) [Pramanik 2022]

Protein in Blastomyces gilchristii SLH14081: BDBG_04423 (A0A179UN76) [Pramanik 2022]

Protein in Coccidioides posadasii RMSCC 757: E9CTU7 [Pramanik 2022]

Protein in Colletotrichum orbiculare MAFF 240422: acdS (N4W0I0) [Pramanik 2022]

Protein in Cyberlindnera jadinii NRRL Y-1542: CYBJADRAFT_127754 (A0A1E4S1L4) [Pramanik 2022]

Protein in Gloeophyllum trabeum ATCC 11539: GLOTRDRAFT_122675 (S7RER0) [Pramanik 2022]

Protein in Metarhizium robertsii ARSEF 23: MAA_00311 (E9EMC9) [Pramanik 2022]

Protein in Mycena galopus ATCC 62051: studied in [Pramanik 2022]

Protein in Trichoderma reesei ATCC 56765: A0A024S4D8 [Pramanik 2022]

References:
[Han 2015] Han, Y.; Wang, R.; Yang, Z.; Zhan, Y.; Ma, Y.; Ping, S.; Zhang, L.; Lin, M.; Yan, Y. 1-Aminocyclopropane-1-carboxylate deaminase from Pseudomonas stutzeri A1501 facilitates the growth of rice in the presence of salt or Hheavy metals (2015), J. Microbiol. Biotechnol., 25, 1119-1128 .
[Pramanik 2022] Pramanik, K.; Mandal, N.C. Structural heterogeneity assessment among the isoforms of fungal 1-aminocyclopropane-1-carboxylic acid (ACC) deaminase a comparative in silico perspective (2022), J. Genet. Eng. Biotechnol., 20, 18.